Organism: Homo sapiens

Regulation collected from pathway and interaction resources:
1. ATM (Serine-protein kinase ATM) acts on [this gene product] [SPIKE; PMID 17525332]
2. Signalling regulators without a cited paper, each activates [this gene product]: ADCYAP1 [Wang]
3. AR (Androgen receptor) regulates transcription of [this gene product] [HTRIdb; PMID 20610535]
4. Binding partners, no direction known: CBX1 [HINT, IntAct; PMID 21888893, 35271311]; CBX3 [HINT, IntAct; PMID 21888893, 29795351, 33961781, 36950384]; CBX5 [HINT, IntAct; PMID 20562864, 21888893]; PLCG1 [DOMINO, InnateDB, SPIKE; PMID 17474147]

Intercellular roles and location: ecm, intracellular

Target: ADNP
Identifier: Q9H2P0
Protein name: Activity-dependent neuroprotector homeobox protein